# SSN8

Organism: Saccharomyces cerevisiae
Source: iPTMnet
Note: the organism is that of the substrates

Substrates (phosphorylation sites) (2):
- GAL4 (galactose-responsive transcription factor GAL4): S699 (PhosphoGRID); PMID 10360183, 10805731, 15797387, 19779198, 8756647
- STE12 (homeodomain family transcription factor STE12): S261 (PhosphoGRID); S451 (PhosphoGRID); PMID 12520306, 18407956, 20489023
